# FERM and PDZ domain-containing protein 1
KEGG ortholog K23954
Symbol: FRMPD1

Functional classification:
KEGG Orthology (KO) > Brite Hierarchies > Protein families: signaling and cellular processes > Domain-containing proteins not elsewhere classified
Domain-containing proteins not elsewhere classified > Other domain-containing proteins > FERM domain-containing proteins

Genes in model organisms:
Homo sapiens (human): FRMPD1
Mus musculus (house mouse): Frmpd1
Rattus norvegicus (rat): Frmpd1
Danio rerio (zebrafish): frmpd1b, frmpd1a

References:
An N et al. The PDZ and band 4.1 containing protein Frmpd1 regulates the subcellular location of activator of G-protein signaling 3 and its interaction with G-proteins. J Biol Chem 283:24718-28 (2008) doi:10.1074/jbc.M803497200
